N-nitrosodiethanolamine
Gallus gallus, Comparative Toxicogenomics Database, MeSH C014129

N-nitrosodiethanolamine results in decreased expression of mRNA:
- ABHD11, ABHD13, ABHD3, ABHD5, ADH1C, ADH5, ADH6, AKR1B1, AKR1E2, ALDH1A1, ALDH3A2, ALDH4A1, ALDH8A1, ALDH9A1, ALPL, B3GNT2, B4GALT2, B4GALT4, B4GALT7, CYB5A, CYB5B, CYB5D2, CYB5R2, CYB5R4, CYCS, CYP1A1, CYP1A4, CYP27A1, CYP2AC1, CYP2C18, CYP2D6, CYP2U1, CYP3A7, CYP4A22, CYTB, DHRS13, DHRS4, DHRS7, DHRS7B, EPHX1L, EPHX2, GALE, GALNT7, GPX3, GPX4, GSR, GSTA, GSTA3, GSTM2, GSTO1, GSTZ1, LNAT, METTL10, METTL11A, METTL15, METTL21A, METTL5, METTL7A, METTL9, MGST3, NAT8B, NAT8L, NAT9, NDST2, NDUFA1, NDUFA10, NDUFA2, NDUFA5, NDUFA8, NDUFA9, NDUFAB1, NDUFAF7, NDUFB1, NDUFB10, NDUFB3, NDUFB6, NDUFB8, NDUFB9, NDUFC2, NDUFS3, NDUFS5, NDUFS7, NDUFS8, NDUFV1, NQO1, NQO2, SULT, SULT1B1, SULT1C3, SULT1E1, SULT6B1L, UGDH, UGP2, UXS1, VCPKMT (PMID 30102407)

N-nitrosodiethanolamine results in increased expression of mRNA:
- ABHD10, ABHD12, ABHD17B, ABHD2, ABHD6, AKR1A1, AKR1B10, ALDH1A2, ALDH1A3, ALDH3B1, ALPP, AOX1, B3GALT2, B3GALT6, B3GAT1, B3GLCT, B3GNT10, B3GNT5, B3GNT7, B3GNT9, B3GNTL1, B4GALT1, B4GALT5, CYBASC3, CYBRD1, CYP17A1, CYP1A5, CYP1B1, CYP20A1, CYP21A2, CYP27C1, CYP2AB4, CYP2C23A, CYP2J22, CYP2J24P, CYP2W1, CYP7B1, DHRS11, DHRS12, DHRS3, GALNT1, GALNT10, GALNT11, GALNT12, GALNT13, GALNT14, GALNT16, GALNT18, GALNT6, GALNTL6, GSS, GSTCD, MAOB, METTL13, METTL18, METTL22, METTL2A, METTL6, MGST2, NDST1, NDST3, NDUFAF1, NDUFAF2, NDUFAF4, NDUFB2, NDUFS1, NDUFV2, NDUFV3, NOX4, NSDHL, POR, SULT6B1, UGCG, UGGT1, UGGT2, UGT2A3, UGT8 (PMID 30102407)
